Reaction: dinucleotide nucleotidohydrolase
KEGG reaction R00056

[Equation]
Dinucleotide + H2O <=> 2 Mononucleotide

[Compounds]
* H2O (C00001, H2O)
* Dinucleotide (C01910, C10H18O13P2R2)
* Mononucleotide (C02171, C5H10O7PR)

[Substrate-product pairs]
* Dinucleotide / Mononucleotide (RC00002)

[Enzymes]
* (EC 3.6.1.-)

[Orthologs]
* ectonucleotide pyrophosphatase/phosphodiesterase family member 1/3 (ENPP1_3, CD203, K01513): human ENPP1, ENPP3; Arabidopsis AT4G29680

[Comment]
* general reaction
